An enzyme

## Reaction
* a (2R,3R)-flavan-3-ol + 2 NAD(P)+ = an anthocyanidin with a 3-hydroxy group + 2 NAD(P)H + H+

## Reactions in KEGG
* (-)-Epiafzelechin + 2 NADP+ <=> Pelargonidin + 2 NADPH + H+ (R06541)
* (-)-Epicatechin + 2 NADP+ <=> Cyanidin + 2 NADPH + H+ (R06542)
* (-)-Epigallocatechin + 2 NADP+ <=> Delphinidin + 2 NADPH + H+ (R06543)
* (2R,3R)-Flavan-3-ol + 2 NAD+ <=> Anthocyanidin with a 3-hydroxy group + 2 NADH + H+ (R07351)
* (2R,3R)-Flavan-3-ol + 2 NADP+ <=> Anthocyanidin with a 3-hydroxy group + 2 NADPH + H+ (R07352)

## Substrates
* (2R,3R)-flavan-3-ol; NAD+; NADP+

## Products
* anthocyanidin with a 3-hydroxy group; NADH; NADPH; H+

## Pathways
* Flavonoid biosynthesis (map00941)
* Metabolic pathways (map01100)
* Biosynthesis of secondary metabolites (map01110)

Name of this enzyme: anthocyanidin reductase [(2R,3R)-flavan-3-ol-forming]
EC 1.3.1.77
Class: Oxidoreductases > Acting on the CH-CH group of donors > With NAD+ or NADP+ as acceptor
Systematic name: (2R,3R)-flavan-3-ol:NAD(P)+ 3,4-oxidoreductase
Also called: ANR (gene name) (ambiguous); flavan-3-ol:NAD(P)+ oxidoreductase; anthocyanidin reductase (ambiguous)

## Comment
* The enzyme participates in the flavonoid biosynthesis pathway found in plants. It catalyses the double reduction of anthocyanidins, producing (2R,3R)-flavan-3-ol monomers required for the formation of proanthocyanidins. While the enzyme from the legume Medicago truncatula (MtANR) can use both NADPH and NADH as reductant, that from the crucifer Arabidopsis thaliana (AtANR) uses only NADPH. Also, while the substrate preference of MtANR is cyanidin>pelargonidin>delphinidin, the reverse preference is found with AtANR. cf. EC 1.3.1.112, anthocyanidin reductase [(2S)-flavan-3-ol-forming].

## Orthologs
* anthocyanidin reductase (ANR, K08695): Arabidopsis BAN

## History
* EC 1.3.1.77 created 2004, modified 2016

## References
* Xie DY et al. Role of anthocyanidin reductase, encoded by BANYULS in plant flavonoid biosynthesis. Science 299:396-9 (2003) PMID:12532018
* Xie DY et al. Anthocyanidin reductases from Medicago truncatula and Arabidopsis thaliana. Arch Biochem Biophys 422:91-102 (2004) PMID:14725861
* Pang Y et al. Functional characterization of proanthocyanidin pathway enzymes from tea and their application for metabolic engineering. Plant Physiol 161:1103-16 (2013) PMID:23288883
